EHMT2: innate immunity interactions
Curated in InnateDB. Organism: Homo sapiens.

- CIITA interacts with EHMT2 (physical association; CIITA dna). chromatin immunoprecipitation assay, dendritic cell, monocyte-derived dendritic cell, PMID 21216962
- Complex of 3 interactors (physical association). coimmunoprecipitation, epithelial cell, cervical cancer cell line, PMID 16287849
- EHMT2 interacts with CDKN1A (physical association; CDKN1A dna). chromatin immunoprecipitation assay, epithelial cell, cervical cancer cell line, PMID 16287849
- EHMT2 interacts with GFI1 (physical association). affinity chromatography technology, PMID 16287849; coimmunoprecipitation, epithelial cell, cervical cancer cell line, PMID 16287849
- EHMT2 interacts with PRRC2B (physical association). pull down, epithelial cell, embryonic kidney cell line, PMID 16189514; affinity chromatography technology, PMID 16189514
- ELANE interacts with EHMT2 (physical association; ELANE dna). chromatin immunoprecipitation assay, monocyte, histiocytic lymphoma cell, PMID 18647749
- MECOM interacts with EHMT2 (physical association). affinity chromatography technology, PMID 18619962; anti bait coimmunoprecipitation, epithelial cell, ovary adenocarcinoma cell line, PMID 23858473
- MYC interacts with EHMT2 (physical association). chromatin immunoprecipitation assay, epithelial cell, cervical cancer cell line, PMID 16287849
- RICTOR interacts with EHMT2 (physical association). coimmunoprecipitation, kidney cell line, PMID 17461779; affinity chromatography technology, PMID 17461779
- ZBTB46 interacts with EHMT2 (physical association). anti bait coimmunoprecipitation, epithelial cell, embryonic kidney cell line, PMID 26186194